MNXR180235: TR_met689_c_x

Reaction: 1,4-dihydroxy-2-naphthoyl-CoA (MNXM1091615) [side 1] = 1,4-dihydroxy-2-naphthoyl-CoA (MNXM1091615) [side 2]
Mass and charge balanced. Transport between compartments.

The same reaction in each source database:
- ModelSEED rxn32930 (TR_met689_c_x): 1,4-Dihydroxy-2-naphthoyl-CoA [inside] = 1,4-Dihydroxy-2-naphthoyl-CoA [outside]
- VMH DHNACOAtex: 1,4-Dihydroxy-2-naphthoyl-CoA [extracellular] => 1,4-Dihydroxy-2-naphthoyl-CoA [periplasm]
